VLC-SFA and VLC-PUFA elongation pathways
Novel Cellular Functions of Very Long Chain-Fatty Acids: Insight From ELOVL4 Mutations. Ferenc Deák, et al. Front Cell Neurosci. 2019;13:428. PMC6763723, F1

VLC-SFA and VLC-PUFA elongation pathways. (A) VLC-SFA biosynthesis pathway. Elongation steps are performed by ELOVL1-7. Although some ELOVL family members catalyze specific steps in VLC-SFA synthesis, others are multifunctional and may catalyze multiple steps. Elongation of C24 substrates also may be performed by ELOVL4 (ELOVL4). (B) VLC-PUFA biosynthesis pathway. Desaturation and elongation steps are performed by ELOVL1-5, Δ5 Desaturase (fatty acid desaturase-1, FADS1), and Δ6 desaturase (fatty acid desaturase-2, FADS2) as indicated. Although some ELOVL family members catalyze specific steps in VLC-PUFA synthesis, others are multifunctional and may catalyze multiple steps. Elongation of C24 substrates also may be performed by ELOVL4 (ELOVL4). (C) VLC-PUFA are incorporated into phosphatidylcholine in the retina. Example shown contains the VLC-PUFA, 34:5n3 (green), and the long chain-PUFA, 22:6n3 (DHA). (D) VLC-SFA are incorporated into ω-O-acylceramides in the skin. Example shown contains the VLC-SFA, 28:0 (green) ω-O-linked with 18:2n3. (E) VLC-SFA are incorporated into sphingolipids in the brain. Example shown shows sphingomyelin containing the VLC-SFA, 30:0 (green) (panels C–E from , used with permission).

Automatic matches of the figure's words to Homo sapiens gene names (unchecked): ELOVL6, ELOVL5, ELOVL2, ELOVL3, ELOVL7, ELOVL1, ELOVL4
